# HOS10 regulon

Organism: Arabidopsis thaliana
Source: ATRM (Arabidopsis Transcriptional Regulatory Map)

Activated targets (1):
- AT2G39030, Acyl-CoA N-acyltransferases (NAT) superfamily protein: PMID 15994234

Repressed targets (4):
- ADH1 (AT1G77120), alcohol dehydrogenase 1: PMID 15994234
- COR15A (AT2G42540), cold-regulated 15a: PMID 15994234
- KIN1 (AT5G15960), stress-responsive protein (KIN1) / stress-induced protein (KIN1): PMID 15994234
- LTI78 (AT5G52310), low-temperature-responsive protein 78 (LTI78) / desiccation-responsive protein 29A (RD29A): PMID 15994234

Regulator gene: AT1G35515, high response to osmotic stress 10
